Caption: Molecular alterations in signaling pathways associated with neurodegeneration in fibroblasts derived from patients with FAD-PS1. The results of gene expression of brain samples from patients with ADF allowed for the identification of changes at the level of the autophagic-lysosomal pathway, as well as of kinases associated with hyperphosphorylation of the protein tau and its pathological phosphorylation. From the proteomic results, it was identified that fibroblasts with PS1 mutations present increased levels of cellular stress proteins, which could represent a compensation event through chaperone-mediated autophagy and also regulate the aggregation of the Aβ peptide and tau.
Paper: Patient-Derived Fibroblasts With Presenilin-1 Mutations, That Model Aspects of Alzheimer’s Disease Pathology, Constitute a Potential Object for Early Diagnosis. Gustavo Lopez-Toledo, et al. Front Aging Neurosci. 2022;14:921573. PMC9283986, F10
Pathway figure: Patient-Derived Fibroblasts With Presenilin-1 Mutations, That Model Aspects of Alzheimer’s Disease Pathology, Constitute a Potential Object for Early Diagnosis
